Pathway figure: Comprehensive Review: Sphingolipid Metabolism and Implications of Disruption in Sphingolipid Homeostasis
Paper: A Comprehensive Review: Sphingolipid Metabolism and Implications of Disruption in Sphingolipid Homeostasis. Brianna M. Quinville, et al. Int J Mol Sci. 2021 Jun;22(11):5793. PMC8198874, F2
Text mining of the figure suggests these Mus musculus genes: oh, Spt, Kdsr

Caption: Summary of Ceramide Synthesis Pathways. A summarized schematic of the biosynthesis pathways which may produce ceramide, including the de novo pathway (right) and the salvage pathway (bottom). All sphingoid bases are depicted in blue. The de novo pathway begins with synthesis of the sphingoid base sphinganine and ends with ceramide desaturation. Sphinganine is also capable of producing phytosphingosine or sphinganine-1-phosphate. The salvage pathway consists of two streams: SM hydrolysis and GSL recycling. SM is converted to ceramide through the hydrolysis of the phosphocholine unit. The components of complex GSLs can also be recycled to reform ceramide through stepwise hydrolysis of carbohydrate units, eventually leaving a simple GSL such as GlcCer, depicted above. GlcCer is then converted to ceramide by glucocerebrosidase. GSL: glycosphingolipid; SM: sphingomyelin; aSMAase: acid sphingomyelinase; GlcCer: glucosylceramide; GBA: glucocerebrosidase; CoA: acyl coenzyme-A; CoA SH: coenzyme A; SphK; sphingosine kinase; CerS: ceramide synthase.
